salvigenin biosynthesis

Organisms with evidence: Ocimum basilicum
Source: PlantCyc 17.0

Steps:
1. (2S)-naringenin + a reduced [NADPH-hemoprotein reductase] + dioxygen => apigenin + an oxidized [NADPH-hemoprotein reductase] + H2O + H+ (EC 1.14.19.76; RXN-7650)
   enzyme: apigenin synthase [Oryza sativa], encoded by CYP93G1 (Os04g0101400); evidence: PMID 24843076. Note: In dicots, genes encoding EC 1.14.14.162, flavanone 2-hydroxylase and EC 1.14.19.76, flavone synthase II are very similar. A BLASTP search of the rice proteome for sequences with closest homology to CYP93G2, which encodes a flavanone 2-hydroxylase, identifed the CYP93G1 gene as a potential candidate for encoding EC 1.14.19.76, flavone synthase II. Like CYP93G2, with which it shares 60% identity, the CYP93G1 gene encodes a cytochrome P450 protein containing diagnostic signatures of a Pro hinge region, an oxygen-binding pocket, and a heme-binding motif. To characterize the protein, the coding region of the gene was expressed in the yeast Saccharomyces cerevisiae, and microsomes prepared from recombinant yeast cells were incubated with flavanone substrates in the presence of NADPH. CYP93G1-expressing microsomes catalyzed the conversion of (2S)-naringenin to apigenin and (2S)-eriodictyol to luteolin. In addition, the coding sequence of CYP93G1 was placed under the control of the cauliflower mosaic virus 35S promoter and transformed into the Arabidopsis thaliana transparent F3H mutant, which lacks EC 1.14.11.9, flavanone 3-dioxygenase. In addition, rice genes encoding EC 1.14.20.5, flavone synthase I were also transformed into the mutants. HPLC-MS/MS analysis detected the presence of the flavones apigenin, luteolin, and chrysoeriol (which are not naturally present in Arabidopsis) only in the CYP93G1 transgenic plants. The plants also contained different O-glycosides of the flavones. A mutant rice line lacking the gene function was derived from a hemizygous insertion parent that harbors a T-DNA insertion in the second exon of the gene. The mutants lacked tricin and its O-glycosides, and instead showed significant increases (2- to 60-fold) in the accumulation of different flavone C-glycosides. Thus CYP93G1 is essential for the biosynthesis of tricin-derived metabolites.
   enzyme: flavone synthase [Glycyrrhiza echinata], encoded by CYP93B2; inhibited by ancymidol, Fe2+; evidence: PMID 10652133. Note: The cDNA encoding flavone synthase II (CYP93B2) was isolated from Gerbera hybrida and its molecular function determined in yeast following recombinant expression of the protein. It has been shown for the first time that a gene (FNS) is directly correlated with an enzyme activity allocated to flavone biosynthesis but only in lines with dominant wild-type alleles and not recessive alleles (fns fns). The enzyme is an cytochrome P450 dependent monooxygenase catalyzing the 2,3-desaturation of flavanones such as naringenin and eriodictyol to form the corresponding flavones apigenin and luteolin, respectively.
   enzyme: apigenin synthase [Ocimum basilicum], encoded by CYP93B23; evidence: PMID 23184958. Note: CYP93B23 is a cytochrome p450 monooxygenase capabable of catalyzing the formation of apigenin from (2R)-naringenin when expressed in yeast microsomes. It also shows significantly lower levels of activty against sarukanetin (25%) and carthamidin-7-methyl ether (5%) while showing no activity against carthamidin-7-methyl ether under the same conditions.
2. S-adenosyl-L-methionine + apigenin => S-adenosyl-L-homocysteine + genkwanin (EC 2.1.1; RXN-14661)
   enzyme: apigenin 7-O-methyltransferase [Ocimum basilicum], encoded by FOMT1; inhibited by genkwanin; evidence: PMID 22923679. Note: Utilizing a flavonoid 7-O-methyltransferase from peppermint as probe against a glandular trichome EST database of Ocimum basilicum resulted in the identification of two putative flavonoid 7-O-methyltransferase contigs (FOMT1 and FOMT2) which were 94% identical to each other and represented abundant and highly expressed genes in the EST libraries. The flavonoid 7-O-methyltransferases belong to the non-cation (Mg2+) dependent OMTs, were recombinant expressed in E. coli, purified to homogeneity and biochemically characterized. FOMT1 showed a higher affinity and better catalytic efficiency towards apigenin than FOMT2 and was also more inhibited by its product genkwanin (22.5%). Taking in account the catalytic properties of FOMT1 it has been proposed that apigenin represents the natural substrate of FOMT1 in sweet basil.
   enzyme: apigenin 7-O-methyltransferase [Hordeum vulgare], encoded by F1-OMT; evidence: PMID 7858218, 9484434. Note: The cDNA encoding a flavonoid 7-O-methyltransferase was identified from a cDNA library obtained from Hordeum vulgare leaves which had been inoculated with the pathogen fungus Blumeria graminis. The flavonoid 7-O-methyltransferase (F1-OMT) was shown to accumulate in leaves in response to Blumeria graminis attack and was also found in developing kernels. In addition, F1-OMT was induced after illumination with UV light. The gene was recombinant expressed in E. coli, purified to homogeneity and biochemically characterized. The recombinant F1-OMT exhibited a strict regio-specificity towards the 7-position of the aromatic A-ring and accepted only flavanone and flavone substrates such as (2S)-naringenin, luteolin and apigenin but no glycosylated flavonoids or hydrocinnamic acids. The best substrate for F1-OMT was apigenin forming the respective genkwanin in the process. The reaction mechanism was determined as a sequential bi-bi which implies the binding of both substrates, i.e. apigenin and S-adenosyl-L-methionine before the reaction can take place and any product release occurs.
   enzyme: apigenin 7-O-methyltransferase [Ocimum basilicum], encoded by FOMT2; inhibited by genkwanin; evidence: PMID 22923679. Note: Utilizing a flavonoid 7-O-methyltransferase from peppermint as probe against a glandular trichome EST database of Ocimum basilicum resulted in the identification of two putative flavonoid 7-O-methyltransferase contigs (FOMT1 and FOMT2) which were 94% identical to each other and represented abundant and highly expressed genes in the EST libraries. The flavonoid 7-O-methyltransferases belong to the non-cation (Mg2+) dependent OMTs, were recombinant expressed in E. coli, purified to homogeneity and biochemically characterized. FOMT2 showed a lower affinity and catalytic efficiency towards apigenin than FOMT1 and was also less inhibited by its product genkwanin (7.1%). Taking in account the catalytic properties of FOMT2 it has been proposed that apigenin represents the natural substrate of FOMT2 in sweet basil.
   enzyme: apigenin 7-O-methyltransferase [Populus deltoides], encoded by POMT-7; evidence: PMID 16713650. Note: The cDNA encoding a flavonoid 7-O-methyltransferase (POMT-7) was identified in Populus deltoids, recombinant expressed as a glutathione S-transferase fusion protein in E. coli and partly characterized with respect to its substrate preference (TIGR accession - TC29789). The enzyme was tested in biotransformation assays and exhibited a regio-specific 7-O-methyltransferase activity towards a broader range of flavonols and flavones such as apigenin, kaempferol, luteolin, and quercetin. The best substrate was apigenin yielding genkwanin in the process.
3. genkwanin + dioxygen + a reduced [NADPH-hemoprotein reductase] => scutellarein 7-methyl ether + H2O + an oxidized [NADPH-hemoprotein reductase] (EC 1.14.14; RXN-14748)
   enzyme: genkwanin 6-hydroxylase [Ocimum basilicum], encoded by CYP82D33; inhibited by genkwanin; evidence: PMID 23184958. Note: Genkwanin 6-hydroxylase is a cytochrome p450 flavonoid hydroxylase. Its activity was assayed using recombinant protein expressed in the microsomes of yeast. Under the same experimental conditions, It has lower activity against sarukanetin (38%) and apigenin-7,4'-dimethyl ether (21%). Meanwhile, it shows no activity against salvigenin under linear reaction conditions suggesting that a 7-O-methylation is required for the substrates of this enzyme.
   enzyme: genkwanin 6-hydroxylase [Mentha x piperita], encoded by CYP82D62; evidence: PMID 23184958. Note: CYP82D62 is a cytochrome p450 flavonoid hydroxylase. Its activity was assayed using recombinant protein expressed in the microsomes of yeast. Under the same experimental conditions, it has lower activity against sarukanetin (90%) and apigenin-7,4'-dimethyl ether (70%).
4. S-adenosyl-L-methionine + scutellarein 7-methyl ether => cirsimaritin + S-adenosyl-L-homocysteine + H+ (EC 2.1.1; RXN-15528)
   enzyme: scutellarein 7-methyl ether 6-O-methyltransferase [Ocimum basilicum], encoded by FOMT4; inhibited by cirsimaritin; evidence: PMID 22923679. Note: BLAST with known plant 4'-O-methyltransferases against a glandular trichome EST database of Ocimum basilicum resulted in the identification of two putative flavonoid 4'-O-methyltransferase contigs (FOMT3 and FOMT4) which were 90% identical to each other and represented abundant and highly expressed genes in the EST libraries. The flavonoid 6-O-methyltransferase (FOMT4) in Ocimum belongs, in contrast to other plant 6-O-methyltransferases, to the non-cation (Mg2+) dependent OMTs, were recombinant expressed in E. coli, purified to homogeneity and biochemically characterized. The experimental approach of integrating biochemical, metabolic and transcript data provided insight into substrate preference for the various O-methyltransferases and metabolite flux within the metabolic network of salvigenin biosynthesis. In the present pathway FOMT4 acted as regioselective 6-O-methyltransferase on substrates relevant to the biosynthetic route, i.e. catalyzed the 6-O-methylation of the partially methylated flavones scutellarein 7-methyl ether and ladanein to yield cirsimaritin and salvigenin, respectively. One of the products, i.e. cirsimaritin inhibited the respective enzyme activity by 27%.
   enzyme: scutellarein 7-methyl ether 6-O-methyltransferase [Ocimum basilicum], encoded by FOMT6; evidence: PMID 22923679. Note: BLAST with known plant 4'/6-O-methyltransferases against a glandular trichome EST database of Ocimum basilicum resulted in the identification of putative flavonoid 4'/6-O-methyltransferase contigs which shared high amino acid identity with each other and represented highly expressed genes in the EST libraries The flavonoid 6-O-methyltransferase (FOMT6) in Ocimum belongs, in contrast to other plant 6-O-methyltransferases, to the non-cation (Mg2+) dependent OMTs, were recombinant expressed in E. coli, purified to homogeneity and biochemically characterized. The experimental approach of integrating biochemical, metabolic and transcript data provided insight into substrate preference for the various O-methyltransferases and metabolite flux within the metabolic network of salvigenin biosynthesis. In the present pathway FOMT6 acted as regioselective 6-O-methyltransferase on substrates relevant to the biosynthetic route, i.e. catalyzed the 6-O-methylation of the partially methylated flavones scutellarein 7-methyl ether and ladanein to yield cirsimaritin and salvigenin, respectively.
5. S-adenosyl-L-methionine + cirsimaritin => salvigenin + S-adenosyl-L-homocysteine + H+ (EC 2.1.1; RXN-15530)
   enzyme: cirsimaritin 4'-O-methyltransferase [Ocimum basilicum], encoded by FOMT3; evidence: PMID 22923679. Note: BLAST with known plant 4'-O-methyltransferases against a glandular trichome EST database of Ocimum basilicum resulted in the identification of two putative flavonoid 4'-O-methyltransferase contigs (FOMT3 and FOMT4) which were 90% identical to each other and represented abundant and highly expressed genes in the EST libraries. The flavonoid 4'-O-methyltransferases belong to the non-cation (Mg2+) dependent OMTs, were recombinant expressed in E. coli, purified to homogeneity and biochemically characterized. The experimental approach of integrating biochemical, metabolic and transcript data provided insight into substrate preference for the various O-methyltransferases and metabolite flux within the metabolic network of salvigenin biosynthesis. FOMT3 could alter its methylation pattern in dependence on the provided substrate and functioned both as 6- and 4'-O-methyltransferase. However, in the present pathway FOMT3 acted on substrates relevant to the biosynthetic route, i.e. FOMT3 catalyzed the 4'-O-methylation of the partially methylated flavones genkwanin, scutellarein 7-methyl ether and cirsimaritin to yield apigenin-7,4'-dimethyl ether, ladanein and salvigenin, respectively. In the case of the conversion from genkwanin to apigenin-7,4'-dimethyl ether a substrate inhibition of the enzyme was observed when the genkwanin concentration exceeded 2.5 μM. Analysis of the amino acid residues in the substrate-binding site revealed that a subtle change of three amino acids is sufficient to change the regioselectivity from a 4'- to a 6-O-methyltransferase.
   enzyme: cirsimaritin 4'-O-methyltransferase [Ocimum basilicum], encoded by FOMT5; evidence: PMID 22923679. Note: BLAST with known plant 4'-O-methyltransferases against a glandular trichome EST database of Ocimum basilicum resulted in the identification of putative flavonoid 4'-O-methyltransferase contigs which shared high amino acid identity with each other and represented highly expressed genes in the EST libraries. The flavonoid 4'-O-methyltransferases belong to the non-cation (Mg2+) dependent OMTs, were recombinant expressed in E. coli, purified to homogeneity and biochemically characterized. The experimental approach of integrating biochemical, metabolic and transcript data provided insight into substrate preference for the various O-methyltransferases and metabolite flux within the metabolic network of salvigenin biosynthesis. FOMT5 could alter its methylation pattern in dependence on the provided substrate and functioned both as 6- and 4'-O-methyltransferase. However, in the present pathway FOMT5 acted on substrates relevant to the biosynthetic route, i.e. catalyzed the 4'-O-methylation of the partially methylated flavones genkwanin, scutellarein 7-methyl ether and cirsimaritin to yield apigenin-7,4'-dimethyl ether, ladanein and salvigenin, respectively. However, FOMT5 catalyzed the 4'-O-methylation of scutellarein 7-methyl ether with much higher catalytic efficiency than the 4'-O-methylation of cirsimaritin which was only accepted as substrate when scutellarein 7-methyl ether was depleted.
6. S-adenosyl-L-methionine + scutellarein 7-methyl ether => ladanein + S-adenosyl-L-homocysteine + H+ (EC 2.1.1; RXN-15529)
   enzyme: scutellarein 7-methyl ether 4'-O-methyltransferase [Ocimum basilicum], encoded by FOMT3; evidence: PMID 22923679. Note: BLAST with known plant 4'-O-methyltransferases against a glandular trichome EST database of Ocimum basilicum resulted in the identification of two putative flavonoid 4'-O-methyltransferase contigs (FOMT3 and FOMT4) which were 90% identical to each other and represented abundant and highly expressed genes in the EST libraries. The flavonoid 4'-O-methyltransferases belong to the non-cation (Mg2+) dependent OMTs, were recombinant expressed in E. coli, purified to homogeneity and biochemically characterized. The experimental approach of integrating biochemical, metabolic and transcript data provided insight into substrate preference for the various O-methyltransferases and metabolite flux within the metabolic network of salvigenin biosynthesis. FOMT3 could alter its methylation pattern in dependence on the provided substrate and functioned both as 6- and 4'-O-methyltransferase. However, in the present pathway FOMT3 acted on substrates relevant to the biosynthetic route, i.e. FOMT3 catalyzed the 4'-O-methylation of the partially methylated flavones genkwanin, scutellarein 7-methyl ether and cirsimaritin to yield apigenin-7,4'-dimethyl ether, ladanein and salvigenin, respectively. In the case of the conversion from genkwanin to apigenin-7,4'-dimethyl ether a substrate inhibition of the enzyme was observed when the genkwanin concentration exceeded 2.5 μM. Analysis of the amino acid residues in the substrate-binding site revealed that a subtle change of three amino acids is sufficient to change the regioselectivity from a 4'- to a 6-O-methyltransferase.
   enzyme: scutellarein 7-methyl ether 4'-O-methyltransferase [Ocimum basilicum], encoded by FOMT5; evidence: PMID 22923679. Note: BLAST with known plant 4'-O-methyltransferases against a glandular trichome EST database of Ocimum basilicum resulted in the identification of putative flavonoid 4'-O-methyltransferase contigs which shared high amino acid identity with each other and represented highly expressed genes in the EST libraries. The flavonoid 4'-O-methyltransferases belong to the non-cation (Mg2+) dependent OMTs, were recombinant expressed in E. coli, purified to homogeneity and biochemically characterized. The experimental approach of integrating biochemical, metabolic and transcript data provided insight into substrate preference for the various O-methyltransferases and metabolite flux within the metabolic network of salvigenin biosynthesis. FOMT5 could alter its methylation pattern in dependence on the provided substrate and functioned both as 6- and 4'-O-methyltransferase. However, in the present pathway FOMT5 acted on substrates relevant to the biosynthetic route, i.e. catalyzed the 4'-O-methylation of the partially methylated flavones genkwanin, scutellarein 7-methyl ether and cirsimaritin to yield apigenin-7,4'-dimethyl ether, ladanein and salvigenin, respectively. However, FOMT5 catalyzed the 4'-O-methylation of scutellarein 7-methyl ether with much higher catalytic efficiency than the 4'-O-methylation of cirsimaritin which was only accepted as substrate when scutellarein 7-methyl ether was depleted.
   follows step 3
7. S-adenosyl-L-methionine + genkwanin => H+ + apigenin-7,4'-dimethyl ether + S-adenosyl-L-homocysteine (EC 2.1.1; RXN-14750)
   enzyme: genkwanin 4'-O-methyltransferase [Ocimum basilicum], encoded by FOMT3; inhibited by genkwanin; evidence: PMID 22923679. Note: BLAST with known plant 4'-O-methyltransferases against a glandular trichome EST database of Ocimum basilicum resulted in the identification of two putative flavonoid 4'-O-methyltransferase contigs (FOMT3 and FOMT4) which were 90% identical to each other and represented abundant and highly expressed genes in the EST libraries. The flavonoid 4'-O-methyltransferases belong to the non-cation (Mg2+) dependent OMTs, were recombinant expressed in E. coli, purified to homogeneity and biochemically characterized. The experimental approach of integrating biochemical, metabolic and transcript data provided insight into substrate preference for the various O-methyltransferases and metabolite flux within the metabolic network of salvigenin biosynthesis. FOMT3 could alter its methylation pattern in dependence on the provided substrate and functioned both as 6- and 4'-O-methyltransferase. However, in the present pathway FOMT3 acted on substrates relevant to the biosynthetic route, i.e. FOMT3 catalyzed the 4'-O-methylation of the partially methylated flavones genkwanin, scutellarein 7-methyl ether and cirsimaritin to yield apigenin-7,4'-dimethyl ether, ladanein and salvigenin, respectively. In the case of the conversion from genkwanin to apigenin-7,4'-dimethyl ether a substrate inhibition of the enzyme was observed when the genkwanin concentration exceeded 2.5 μM. Analysis of the amino acid residues in the substrate-binding site revealed that a subtle change of three amino acids is sufficient to change the regioselectivity from a 4'- to a 6-O-methyltransferase.
   enzyme: genkwanin 4'-O-methyltransferase [Ocimum basilicum], encoded by FOMT5; evidence: PMID 22923679. Note: BLAST with known plant 4'-O-methyltransferases against a glandular trichome EST database of Ocimum basilicum resulted in the identification of putative flavonoid 4'-O-methyltransferase contigs which shared high amino acid identity with each other and represented highly expressed genes in the EST libraries. The flavonoid 4'-O-methyltransferases belong to the non-cation (Mg2+) dependent OMTs, were recombinant expressed in E. coli, purified to homogeneity and biochemically characterized. The experimental approach of integrating biochemical, metabolic and transcript data provided insight into substrate preference for the various O-methyltransferases and metabolite flux within the metabolic network of salvigenin biosynthesis. FOMT5 could alter its methylation pattern in dependence on the provided substrate and functioned both as 6- and 4'-O-methyltransferase. However, in the present pathway FOMT5 acted on substrates relevant to the biosynthetic route, i.e. catalyzed the 4'-O-methylation of the partially methylated flavones genkwanin, scutellarein 7-methyl ether and cirsimaritin to yield apigenin-7,4'-dimethyl ether, ladanein and salvigenin, respectively. However, FOMT5 catalyzed the 4'-O-methylation of scutellarein 7-methyl ether with much higher catalytic efficiency than the 4'-O-methylation of cirsimaritin which was only accepted as substrate when scutellarein 7-methyl ether was depleted.
   follows step 2
8. apigenin-7,4'-dimethyl ether + dioxygen + a reduced [NADPH-hemoprotein reductase] => ladanein + H2O + an oxidized [NADPH-hemoprotein reductase] (EC 1.14.14; RXN-14751)
   enzyme: apigenin-7,4'-dimethyl ether 6-hydroxylase [Ocimum basilicum], encoded by CYP82D33; inhibited by apigenin-7,4'-dimethyl ether; evidence: PMID 23184958. Note: Genkwanin 6-hydroxylase is a cytochrome p450 flavonoid hydroxylase. Its activity was assayed using recombinant protein expressed in the microsomes of yeast. Under the same experimental conditions, It has lower activity against sarukanetin (38%) and apigenin-7,4'-dimethyl ether (21%). Meanwhile, it shows no activity against salvigenin under linear reaction conditions suggesting that a 7-O-methylation is required for the substrates of this enzyme.
   enzyme: apigenin-7,4'-dimethyl ether 6-hydroxylase [Mentha x piperita], encoded by CYP82D62; evidence: PMID 23184958. Note: CYP82D62 is a cytochrome p450 flavonoid hydroxylase. Its activity was assayed using recombinant protein expressed in the microsomes of yeast. Under the same experimental conditions, it has lower activity against sarukanetin (90%) and apigenin-7,4'-dimethyl ether (70%).
9. S-adenosyl-L-methionine + ladanein => H+ + salvigenin + S-adenosyl-L-homocysteine (EC 2.1.1; RXN-14752)
   enzyme: ladanein 6-O-methyltransferase [Ocimum basilicum], encoded by FOMT4; evidence: PMID 22923679. Note: BLAST with known plant 4'-O-methyltransferases against a glandular trichome EST database of Ocimum basilicum resulted in the identification of two putative flavonoid 4'-O-methyltransferase contigs (FOMT3 and FOMT4) which were 90% identical to each other and represented abundant and highly expressed genes in the EST libraries. The flavonoid 6-O-methyltransferase (FOMT4) in Ocimum belongs, in contrast to other plant 6-O-methyltransferases, to the non-cation (Mg2+) dependent OMTs, were recombinant expressed in E. coli, purified to homogeneity and biochemically characterized. The experimental approach of integrating biochemical, metabolic and transcript data provided insight into substrate preference for the various O-methyltransferases and metabolite flux within the metabolic network of salvigenin biosynthesis. In the present pathway FOMT4 acted as regioselective 6-O-methyltransferase on substrates relevant to the biosynthetic route, i.e. catalyzed the 6-O-methylation of the partially methylated flavones scutellarein 7-methyl ether and ladanein to yield cirsimaritin and salvigenin, respectively. One of the products, i.e. cirsimaritin inhibited the respective enzyme activity by 27%.
   enzyme: ladanein 6-O-methyltransferase [Ocimum basilicum], encoded by FOMT6; evidence: PMID 22923679. Note: BLAST with known plant 4'/6-O-methyltransferases against a glandular trichome EST database of Ocimum basilicum resulted in the identification of putative flavonoid 4'/6-O-methyltransferase contigs which shared high amino acid identity with each other and represented highly expressed genes in the EST libraries The flavonoid 6-O-methyltransferase (FOMT6) in Ocimum belongs, in contrast to other plant 6-O-methyltransferases, to the non-cation (Mg2+) dependent OMTs, were recombinant expressed in E. coli, purified to homogeneity and biochemically characterized. The experimental approach of integrating biochemical, metabolic and transcript data provided insight into substrate preference for the various O-methyltransferases and metabolite flux within the metabolic network of salvigenin biosynthesis. In the present pathway FOMT6 acted as regioselective 6-O-methyltransferase on substrates relevant to the biosynthetic route, i.e. catalyzed the 6-O-methylation of the partially methylated flavones scutellarein 7-methyl ether and ladanein to yield cirsimaritin and salvigenin, respectively.
   follows step 6, 7

Genes (13): CYP93G1, CYP93B2, CYP93B23, FOMT1, F1-OMT, FOMT2, POMT-7, CYP82D33, CYP82D62, FOMT4, FOMT6, FOMT3, FOMT5

Identifier: PWY-7325
Pathway class: Flavone Biosynthesis
Linked pathways: naringenin -> flavonoid biosynthesis; salvigenin -> nevadensin biosynthesis
Expected taxonomic range: Viridiplantae
References: PMID 23184958, 22923679, 21880658, 21732240, 22899171, 23747095

Summary:
Salvigenin is a flavonoid found in sweet basil (Ocimum basilicum) and numerous other plant species [PMID 20804824, 21893325, 22923679]. Flavonoids are found throughout the plant kingdom where they play diverse and important physiological roles [PMID 21880658]. Many of these structurally diverse compounds also have an impact on human health and the enzymes involved in their production are attractive candidates for metabolic engineering [PMID 21732240]. Notably, salvigenin has neuroprotective effects, likely due to its antioxidant activity [PMID 22899171]. Flavone metabolism in basil appears to occur in complex manner. While apigenin appears to be a general precursor of this pathway multiple routes with varying orders of hydroxylation and methylation seem to be involved in the production of salvigenin [PMID 23184958]. A similar pattern is found in the downstream nevadensin biosynthesis pathway [PMID 23747095]. Both of these pathways take place in the peltate trichomes on basil leaves [PMID 23184958]. The pathway has been delineated based on the experimental approach of integrating biochemical, metabolic and transcript data which provide insights into substrate preferences for the various O-methyltransferases and metabolite fluxes within the metabolic network of salvigenin biosynthesis. The occurrence and availability of accumulating intermediates (genkwanin, apigenin-7,4'-dimethyl ether, ladanein, cirsimaritin and salvigenin) and key compounds such as apigenin and scutellarein 7-methyl ether obtained from metabolite profiles in connection with substrate affinities of 7-O (FOMT1+2), 6-O (FOMT4+6), and 4'-O-methyltransferases (FOMT3+5) directs the order of the metabolite decoration with methyl and hydroxyl groups in this pathway and indicates the most favorable biosynthetic route [PMID 22923679].
